MAP3K1 role in promoting and blocking gonadal determination
Homo sapiens pathway, WikiPathways WP4872
Classified as: 46 XX gonadal dysgenesis; signaling pathway pertinent to development; 46,XY sex reversal; gonadal dysgenesis; signaling pathway

This pathway summarizes the differential signaling in sex development in the human fetus. Disorders of sex development can derive from dysfunction of one or more genes in this pathway.

How the pathway is wired:
- (AXIN1, GSK3B) inhibits CTNNB1
- MAP3K1:MAP3K4:AXIN1:RHOA:GADD45G:ROCK1 complex stimulates SRY
- MAP3K1:MAP3K4:AXIN1:RHOA:GADD45G:ROCK1 complex stimulates MAPK1
- SRY stimulates SOX9
- SOX9 stimulates (FGFR2, FGF9)
- SOX9 leads to Male development
- SOX9 inhibits CTNNB1
- (FGFR2, FGF9) stimulates SOX9
- (MAPK1, MAPK11) inhibits CTNNB1
- FRAT1 inhibits GSK3B
- ROCK1 inhibits SOX9
- MAP3K1 stimulates (MAPK11, MAPK1)
- MAPK1 inhibits SOX9
- MAPK11 stimulates CTNNB1
- CTNNB1 stimulates FOXL2
- CTNNB1 leads to Female development
- FOXL2 inhibits SOX9
- FOXL2 leads to Female development
- WNT4 stimulates CTNNB1

Members (17): MAPK1, WNT4, MAP3K4, ROCK1, MAP3K1, FGFR2, AXIN1, FRAT1, RHOA, SOX9, FOXL2, MAPK11, GSK3B, GADD45G, SRY, CTNNB1, FGF9

Diagram labels: Male development; Normal phosphorylation; Female development; Hyper phosphorylation
References:
- Ostrer H (2014) Disorders of sex development (DSDs): an update. J Clin Endocrinol Metab. PMID 24758178